(2S,2'S)-Oscillol <=> (2S,2'S)-Oscillol 2,2'-di(alpha-L-fucoside)
KEGG reaction R07845

## Equation
(2S,2'S)-Oscillol <=> (2S,2'S)-Oscillol 2,2'-di(alpha-L-fucoside)

## Compounds
(2S,2'S)-Oscillol (C16274, C40H56O4)
(2S,2'S)-Oscillol 2,2'-di(alpha-L-fucoside) (C16275, C52H76O12)

## Substrate-product pairs
(2S,2'S)-Oscillol / (2S,2'S)-Oscillol 2,2'-di(alpha-L-fucoside) (RC02099)

## Pathways
Carotenoid biosynthesis (map00906)
